2,5,7-trihydroxy-4'-methoxyisoflavanone (cpd24572) in ModelSEED biochemistry

formula C16H14O6, charge 0, mass 302.0; SMILES COc1ccc([C@@H]2C(=O)c3c(O)cc(O)cc3O[C@H]2O)cc1; InChIKey IIQJLBKXWGKSKE-CZUORRHYSA-N

Synonyms: (2R,3S)-2,5,7-trihydroxy-4'-methoxyisoflavanone

MetaCyc CPD-5421

Formed in:
- S-Adenosyl-L-methionine + 2-Hydroxy-2,3-dihydrogenistein <=> S-Adenosyl-homocysteine + H+ + 2,5,7-trihydroxy-4'-methoxyisoflavanone (rxn24104)
Consumed in:
- 2,5,7-trihydroxy-4'-methoxyisoflavanone => H2O + H+ + Biochanin A (rxn24105)